Candidate Homo sapiens genes, from OCR of the figure and alias matching: AQP9, AGPAT2, MOGAT1, DGAT1, FAS, ACACA, BDH1, ACAT1, ACLY, GOT1, GOT2, GLUD1

Caption: In effector T cells, glucose and lipid metabolic pathways converge to support cellular energy and lipid biosynthesis. TCR signaling activate multiple metabolic pathways. Glucose is metabolized to pyruvate, which is either exported via monocarboxylate transporter 1 (MCT1) or enters the mitochondrial tricarboxylic acid (TCA) cycle. Glutaminolysis contributes α-ketoglutarate (αKG) to the TCA cycle, ultimately supporting the generation of citrate. Cytosolic citrate is converted into acetyl-CoA (Ac-CoA), serving as a precursor for fatty acid synthesis. Along with glycerol, imported via aquaporin 9 (AQP9), Ac-CoA supports triacylglycerol (TAG) biosynthesis. Additionally, the ketone body β-hydroxybutyrate (βOHB) is imported and converted into Ac-CoA, which is further utilized in the TCA cycle. In addition, the ketone body βOHB is taken up from the extracellular space and metabolized into acetyl-CoA, which then enters the mitochondrial TCA cycle
Paper: The diverse interaction of metabolism, immune response, and viral pathogens. Toshio Kanno, et al. Front Immunol. 2025;16(NA). PMC12339340, F3
Pathway figure: In effector T cells, glucose and lipid metabolic pathways converge to support cellular energy and lipid biosynthesis
